RHEA:37799: NAD(P)H oxidase (H2O-forming)

Enzyme classification: EC 1.6.3.2, NAD(P)H oxidase (H2O-forming); EC 1.6.3.4, NADH oxidase (H2O-forming)
Equation: 2 NADH + O2 + 2 H(+) = 2 NAD(+) + 2 H2O
Left side:
- 2 x NADH [NADH(2−)]: CHEBI:57945; formula C21H27N7O14P2, charge -2; SMILES NC(=O)C1=CN([C@@H]2O[C@H](COP(=O)([O-])OP(=O)([O-])OC[C@H]3O[C@@H](n4cnc5c(N)ncnc54)[C@H](O)[C@@H]3O)[C@@H](O)[C@H]2O)C=CC1
- 2 x H(+) [hydron]: CHEBI:15378; formula H, charge 1; SMILES [H+]
- O2 [dioxygen]: CHEBI:15379; formula O2, charge 0; SMILES O=O
Right side:
- 2 x NAD(+) [NAD(1−)]: CHEBI:57540; formula C21H26N7O14P2, charge -1; SMILES NC(=O)c1ccc[n+]([C@@H]2O[C@H](COP(=O)([O-])OP(=O)([O-])OC[C@H]3O[C@@H](n4cnc5c(N)ncnc54)[C@H](O)[C@@H]3O)[C@@H](O)[C@H]2O)c1
- 2 x H2O [water]: CHEBI:15377; formula H2O, charge 0; SMILES O
Reaction SMILES (left to right): NC(=O)C1=CN([C@@H]2O[C@H](COP(=O)([O-])OP(=O)([O-])OC[C@H]3O[C@@H](N4C=NC5=C4N=CN=C5N)[C@H](O)[C@@H]3O)[C@@H](O)[C@H]2O)C=CC1.NC(=O)C1=CN([C@@H]2O[C@H](COP(=O)([O-])OP(=O)([O-])OC[C@H]3O[C@@H](N4C=NC5=C4N=CN=C5N)[C@H](O)[C@@H]3O)[C@@H](O)[C@H]2O)C=CC1.O=O.[H+].[H+]>>NC(=O)C1=CC=C[N+]([C@@H]2O[C@H](COP(=O)([O-])OP(=O)([O-])OC[C@H]3O[C@@H](N4C=NC5=C4N=CN=C5N)[C@H](O)[C@@H]3O)[C@@H](O)[C@H]2O)=C1.NC(=O)C1=CC=C[N+]([C@@H]2O[C@H](COP(=O)([O-])OP(=O)([O-])OC[C@H]3O[C@@H](N4C=NC5=C4N=CN=C5N)[C@H](O)[C@@H]3O)[C@@H](O)[C@H]2O)=C1.[H]O[H].[H]O[H]
Status: approved, chemically balanced.
Cross-references: MetaCyc RXN-14690; MetaCyc RXN-14692; KEGG R10517

Enzymes curated in Swiss-Prot (12 proteins, 11 organisms):
- Clostridium acetobutylicum (strain ATCC 824 / DSM 792 / JCM 1419 / IAM 19013 / LMG 5710 / NBRC 13948 / NRRL B-527 / VKM B-1787 / 2291 / W): fprA2, Flavo-diiron protein FprA2 (Q97GC0; experimental; PMID:19084524, PMID:19124587); fprA1, Flavo-diiron protein FprA1 (Q97K92; experimental; PMID:19084524)
- Lactococcus lactis subsp. cremoris (strain MG1363): noxE, NADH oxidase (A2RIB7; experimental)
- Streptococcus pneumoniae: nox, NADH oxidase (O84925; experimental; PMID:11158360)
- Streptococcus pyogenes serotype M6 (strain ATCC BAA-946 / MGAS10394): M6_Spy0868, NADH oxidase (Q5XC60; experimental; PMID:26506002)
- Thermococcus kodakarensis (strain ATCC BAA-918 / JCM 12380 / KOD1) (Pyrococcus kodakaraensis (strain KOD1)): TK1299, NAD(P)H sulfur oxidoreductase (CoA-dependent) (Q5JGP4; experimental; PMID:23453203)
- Enterococcus faecalis (strain ATCC 700802 / V583): nox, NADH oxidase (P37061; by similarity)
- Methanocaldococcus jannaschii (strain ATCC 43067 / DSM 2661 / JAL-1 / JCM 10045 / NBRC 100440) (Methanococcus jannaschii): MJ0649, NADH oxidase (Q58065; by similarity)
- Mycoplasmoides genitalium (strain ATCC 33530 / DSM 19775 / NCTC 10195 / G37) (Mycoplasma genitalium): nox, NADH oxidase (Q49408; by similarity)
- Mycoplasmoides pneumoniae (strain ATCC 29342 / M129 / Subtype 1) (Mycoplasma pneumoniae): nox, NADH oxidase (P75389; by similarity)
- Streptococcus pneumoniae (strain ATCC BAA-255 / R6): nox, NADH oxidase (Q8DP70; by similarity)
- Streptococcus pneumoniae serotype 4 (strain ATCC BAA-334 / TIGR4): nox, NADH oxidase (A0A0H2UQZ4; by similarity)

Literature: PMID:19084524, PMID:15014929, PMID:19124587, PMID:18959761, PMID:22418266, PMID:8254304, PMID:20213313, PMID:8824824, PMID:3082630
